Organism: Pseudomonas aeruginosa PAO1
Location: Cytoplasmic
General function: oxidation-reduction process
Specific function: oxidoreductase activity, oxidoreductase activity, acting on paired donors, with incorporation or reduction of molecular oxygen, 2-oxoglutarate as one donor, and incorporation of one atom each of oxygen into both donors, iron ion binding

Gene Ontology
Function: oxidoreductase activity; oxidoreductase activity, acting on paired donors, with incorporation or reduction of molecular oxygen, 2-oxoglutarate as one donor, and incorporation of one atom each of oxygen into both donors; iron ion binding
Process: oxidation-reduction process

Protein: probable oxidoreductase (PA0147)